MFS transporter, MCT family, solute carrier family 16 (monocarboxylic acid transporters), member 7
KEGG ortholog K08184
Symbol: SLC16A7

[Functional classification]
KEGG Orthology (KO) > Brite Hierarchies > Protein families: signaling and cellular processes > Transporters
Transporters > Solute carrier family (SLC) > SLC16: Monocarboxylate transporter
Transporters > Major facilitator superfamily (MFS) > Organic acid transporters > Monocarboxylate transporter (MCT) family

[Genes in model organisms]
Homo sapiens (human): SLC16A7
Mus musculus (house mouse): Slc16a7
Rattus norvegicus (rat): Slc16a7
Danio rerio (zebrafish): zgc:165507, slc16a7

[References]
Lin RY et al. Human monocarboxylate transporter 2 (MCT2) is a high affinity pyruvate transporter. J Biol Chem 273:28959-65 (1998) PMID:9786900
Halestrap AP. The SLC16 gene family - structure, role and regulation in health and disease. Mol Aspects Med 34:337-49 (2013) doi:10.1016/j.mam.2012.05.003
